epsilon-rhodomycin-T acylhydrolase
KEGG reaction R09337

## Equation
epsilon-Rhodomycin T + H2O <=> 15-Demethoxy-epsilon-rhodomycin + Methanol

## Compounds
- H2O (C00001, H2O)
- Methanol (C00132, CH4O)
- epsilon-Rhodomycin T (C18640, C30H35NO11)
- 15-Demethoxy-epsilon-rhodomycin (C18641, C29H33NO11)

## Substrate-product pairs
- epsilon-Rhodomycin T / 15-Demethoxy-epsilon-rhodomycin (RC00460)
- Methanol / epsilon-Rhodomycin T (RC00461)

## Pathways
- Biosynthesis of type II polyketide products (map01057)
- Biosynthesis of secondary metabolites (map01110)

## Enzymes
- aclacinomycin methylesterase (EC 3.1.1.95)

## Orthologs
- aclacinomycin methylesterase (rdmC, K15957)
